estradiol biosynthesis I (via estrone) (MetaCyc pathway; reactions matched in BKMS-react)

1. 17beta-estradiol + NADP+ = estrone + NADPH + H+
   enzyme: carbonyl reductase (NADPH) (EC 1.1.1.184) [Homo sapiens CBR1, CBR3, DHRS4; Mus musculus Cbr1, Cbr2, Cbr3, Dhrs4]; 3alpha(17beta)-hydroxysteroid dehydrogenase (NAD+) (EC 1.1.1.239) [Homo sapiens AKR1C3, HSD17B2, HSD17B8, HSD17B6, HSD17B10; Mus musculus Hsd17b2, Hsd17b8, Hsd17b6, Hsd17b10]; 3alpha-hydroxysteroid 3-dehydrogenase (EC 1.1.1.357) [Homo sapiens AKR1C1, AKR1C2, AKR1C3, AKR1C4]; 3alpha-hydroxysteroid 3-dehydrogenase (Si-specific) (EC 1.1.1.50); 3(or 17)beta-hydroxysteroid dehydrogenase (EC 1.1.1.51) [Homo sapiens AKR1C1, AKR1C2, AKR1C4, HSD17B1; Mus musculus Hsd17b1]; 17beta-estradiol 17-dehydrogenase (EC 1.1.1.62) [Homo sapiens AKR1C1, AKR1C2, AKR1C3, AKR1C4, HSD17B11, HSD17B12, HSD17B13, HSD17B1, HSD17B2, HSD17B3, HSD17B7, HSD17B8; Mus musculus Hsd17b11, Hsd17b12, Hsd17b13, Hsd17b1, Hsd17b2, Hsd17b3, Hsd17b7, Hsd17b8, Dhrs11, Hsd17b6, Hsd17b10]; testosterone 17beta-dehydrogenase (NADP+) (EC 1.1.1.64) [Homo sapiens AKR1B15, AKR1C3, HSD17B3; Mus musculus Hsd17b3]
   note: NAD+ (see R02352); natural substrates
   ids: KEGG R02353; MetaCyc ESTRADIOL-17-BETA-DEHYDROGENASE-RXN; SABIO-RK 2301; BRENDA BR29326,BS458627_WOP
2. androstenedione + reduced [NADPH-hemoprotein reductase] + dioxygen = 19-hydroxyandrostenedione + oxidized [NADPH-hemoprotein reductase] + H2O
   enzyme: no enzyme assigned
   note: natural substrates, generic, protein
   ids: MetaCyc RXN66-344
3. 19-hydroxyandrostenedione + reduced [NADPH-hemoprotein reductase] + dioxygen = 19-oxoandrostenedione + oxidized [NADPH-hemoprotein reductase] + H2O
   enzyme: no enzyme assigned
   note: natural substrates, generic, protein
   ids: MetaCyc RXN66-345
4. 19-oxoandrostenedione + reduced [NADPH-hemoprotein reductase] + dioxygen = estrone + formate + oxidized [NADPH-hemoprotein reductase] + H2O + H+
   enzyme: no enzyme assigned
   note: natural substrates, generic, protein
   ids: MetaCyc RXN66-346
Gene names in square brackets are Swiss-Prot proteins with that EC number.